proanthocyanidins biosynthesis from flavanols

Organisms with evidence: Arabidopsis thaliana, Desmodium uncinatum, Lotus corniculatus
Source: PlantCyc 17.0

Steps:
1. a (2R,3S,4S)-leucoanthocyanidin + 2-oxoglutarate + dioxygen => a (4S)-2,3-dehydroflavan-3,4-diol + succinate + CO2 + H2O (EC 1.14.20.4; RXN-18348)
   no enzyme is linked to this step in the database
2. a (4S)-2,3-dehydroflavan-3,4-diol + H+ => an anthocyanidin with a 3-hydroxy group + H2O (RXN-18349; spontaneous)
3. an anthocyanidin with a 3-hydroxy group + 2 NAD(P)H + H+ => a (2R,3R)-flavan-3-ol + 2 NAD(P)+ (EC 1.3.1.77; RXN-10693)
   no enzyme is linked to this step in the database
4. a (2R,3R)-flavan-3-ol + UDP-α-D-glucose => a (2R,3R)-flavan-3-ol-3'-O-glucoside + UDP + H+ (EC 2.4.1; RXN-17698)
   enzyme: enzyme [Lotus japonicus], encoded by Lj3g0023543, Lj3g0019691, Lj1g0027940, Lj1g0022116, Lj1g0006975, Lj1g0022791, Lj3g0007604, Lj3g0014016, Lj1g0025329, Lj3g0025912, Lj1g0028210, Lj3g0015275
5. a (2R,3R)-flavan-3-ol-3'-O-glucoside + a (2R,3S)-flavan-3-ol-3'-O-glucoside + dioxygen => a proanthocyanidin + 2 H2O + 2 β-D-glucopyranose (RXN-10691)
   no enzyme is linked to this step in the database
6. a (2R,3S,4S)-leucoanthocyanidin + NADPH + H+ => a (2R,3S)-flavan-3-ol + NADP+ + H2O (EC 1.17.1.3; RXN-10692)
   enzyme: leucoanthocyanidin reductase [Desmodium uncinatum], encoded by LAR. Note: Leucoanthocyanidin reductase (LAR) catalyzes the synthesis of catechin, an initiating monomer of condensed tannin or proanthocyanidin (PA) synthesis, from 3,4-cis-leucocyanidin
   enzyme: leucoanthocyanidin reductase [Lotus corniculatus], encoded by LcLAR1
7. a (2R,3S)-flavan-3-ol + UDP-α-D-glucose => a (2R,3S)-flavan-3-ol-3'-O-glucoside + UDP + H+ (EC 2.4.1; RXN-17699)
   no enzyme is linked to this step in the database

Genes (14): Lj3g0023543, Lj3g0019691, Lj1g0027940, Lj1g0022116, Lj1g0006975, Lj1g0022791, Lj3g0007604, Lj3g0014016, Lj1g0025329, Lj3g0025912, Lj1g0028210, Lj3g0015275, LAR, LcLAR1

Identifier: PWY-641
Pathway class: Proanthocyanidin Biosynthesis
Linked pathways: a (2R,3S,4S)-leucoanthocyanidin -> leucodelphinidin biosynthesis -> leucopelargonidin and leucocyanidin biosynthesis; (2R,3S,4S)-leucocyanidin -> leucopelargonidin and leucocyanidin biosynthesis; (2R,3S,4S)-leucopelargonidin -> leucopelargonidin and leucocyanidin biosynthesis
Expected taxonomic range: Tracheophyta
References: PMID 12376625, 12368498, 11549766, 11283341

Summary:
Proanthocyanin biosynthesis occurs in Arabidopsis mainly in the seed coat. Proanthocyanidin is a condensed tannin, or polymeric flavonol.
